Pathway figure: Increased (m+5) glutamate in patient‐derived pancreatic cancer (JHU094) orthotopic tumors after treatment with GLS1 inhibitor, BPTES‐NP
Paper: Upregulation of the Glutaminase II Pathway Contributes to Glutamate Production upon Glutaminase 1 Inhibition in Pancreatic Cancer. Sunag Udupa, et al. Proteomics. ;19(21-22):1800451. PMC6851409, F1

Caption: Increased (m+5) glutamate in patient‐derived pancreatic cancer (JHU094) orthotopic tumors after treatment with GLS1 inhibitor, BPTES‐NP. Patient‐derived pancreatic tumors were surgically implanted into the pancreas of mice to generate orthotopic tumors. Four weeks after orthotopic tumor implantation, mice received either GLS1 inhibitor, 54 mg kg−1 BPTES‐NP, or vehicle control, Blank‐NP, via intravenous injection every 3 days for 16 days. Tumors were then excised and subjected to metabolomics analysis. A,B) Comparison of (m+5) glutamate intensities between vehicle control and BPTES‐NP‐treated tumors. (A) Intensity relative to vehicle control and (B) extracted ion chromatograms of (m+5) glutamate isotopologue in patient‐derived pancreatic orthotopic tumors treated with vehicle control, shown in blue, or BPTES‐NP, shown in red. Ion chromatograms are shown as the peak area denoting the total signal intensity of (m+5) glutamate in the respective tumor groups. All data is shown as mean ± SEM (n = 6 per group). This experiment was replicated twice with similar results. **p < 0.01 (Student's t‐test) where indicated. C) Illustration of the formation of (m+5) glutamate via the glutaminase II pathway coupled to an α‐ketoglutarate‐linked aminotransferase or the glutamate dehydrogenase (GDH) reaction. The glutaminase II pathway (purple arrow) consists of the GTK catalyzed conversion of glutamine to α‐ketoglutaramate (KGM) followed by hydrolysis of KGM to α‐ketoglutarate by ω‐amidase. This pathway then acts as a source of glutamate via transamination of α‐ketoglutarate by an α‐ketoglutarate‐linked aminotransferase or by reductive amination catalyzed by glutamate dehydrogenase (GDH) (orange arrow). For comparison, the glutaminase 1 (GLS1) reaction for the formation of (m+6) glutamate from (m+7) glutamine (blue arrow) and GLS1 inhibition by BPTES‐NP (pink arrow) are shown. Enzymes are shown in purple (glutaminase II pathway), orange (α‐ketoglutarate‐linked aminotransferase or GDH), or blue (GLS1). Metabolites are shown in black. Red circles indicate 13C labeling, and green circles indicate 15N labeling.
